RP105-MD1 complex
Homo sapiens, CORUM

The RP105-MD1 complex modulates the TLR4-MD2 complex-mediated innate immune response against bacterial lipopolysaccharide. (PMID:21857663)

Synonyms: CD180-LY86 complex
Functions: lipopolysaccharide binding; pattern recognition receptor signaling pathway; response to lipopolysaccharide; regulation of toll-like receptor signaling pathway; regulation of toll-like receptor 2 signaling pathway; regulation of toll-like receptor 4 signaling pathway; defense response to bacterium; innate immune response
Cell line: in vitro
Purification: x-ray crystallography
Reference: PMID 21959264

Subunits (2):
- CD180 (CD180 molecule): CD180 antigen; 2 copies
- LY86 (lymphocyte antigen 86): Lymphocyte antigen 86; 2 copies
